MNXR118517: flavanone 2-hydroxylase

Reaction: (S)-pinocembrin + a reduced flavin + O2 = 2,5,7-trihydroxy-2-phenyl-2,3-dihydro-4H-chromen-4-one + an oxidized flavin + H2O
Not balanced or not checked.
Compounds:
- (S)-pinocembrin (MNXM174222; chebi:28157), C15H12O4, charge 0, SMILES O=C1C[C@@H](C2=CC=CC=C2)OC2=CC(O)=CC(O)=C12
- a reduced flavin (MNXM728238; chebi:62787), C12H11N4O2*, charge 0, SMILES [*]N1C2=CC(C)=C(C)C=C2NC2=C1NC(=O)NC2=O
- O2 (MNXM735438; chebi:15379), O2, charge 0, SMILES O=O
- 2,5,7-trihydroxy-2-phenyl-2,3-dihydro-4H-chromen-4-one (MNXM26602; chebi:142232), C15H12O5, charge 0, SMILES O=C1CC(O)(C2=CC=CC=C2)OC2=C1C(O)=CC(O)=C2
- an oxidized flavin (MNXM729100; chebi:60531), C12H8N4O2*, charge -1, SMILES [*]N1C2=CC(C)=C(C)C=C2N=C2C(=O)[N-]C(=O)N=C21
- H2O (WATER; mnx:WATER), H2O, charge 0, SMILES [H]O[H]
EC numbers: 1.14.14.162 (flavanone 2-hydroxylase)

The same reaction in each source database:
- MetaCyc RXN-14083: (2S)-pinocembrin + a reduced [NADPH-hemoprotein reductase] + dioxygen => 2,5,7-trihydroxyflavanone + an oxidized [NADPH-hemoprotein reductase] + H2O
